Collagen type IV alpha-3-binding protein (gene COL4A3BP, UniProt Q9GKI7, BMDBP01356)

Organism: Bos taurus
Type: enzyme
General function: Involved in lipid transport
Specific function: Shelters ceramides and diacylglycerol lipids inside its START domain and mediates the intracellular trafficking of ceramides and diacylglycerol lipids in a non-vesicular manner.

Associated metabolites
Ceramide (d18:1/12:0); Ceramide (d18:1/9Z-18:1); Ceramide (d18:1/16:0); Ceramide (d18:1/18:0); Ceramide (d18:1/20:0); Ceramide (d18:1/22:0); Ceramide (d18:1/24:1(15Z)); Ceramide (d18:1/26:1(17Z)); Ceramide (d18:1/26:0); Ceramide (d18:1/24:0); Ceramide (d18:1/25:0)